L-valine biosynthesis in Salmonella agona (strain SL483)

Class: Amino-acid biosynthesis

Sub-pathway: L-valine from pyruvate
Step 2 of 4: Ketol-acid reductoisomerase (NADP(+)), gene ilvC (SeAg_B4134), UniProt B5EZ33, EC 1.1.1.86
  (2R)-2,3-dihydroxy-3-methylbutanoate + NADP(+) = (2S)-2-acetolactate + NADPH + H(+) [RHEA:22068]
  (2R,3R)-2,3-dihydroxy-3-methylpentanoate + NADP(+) = (S)-2-ethyl-2-hydroxy-3-oxobutanoate + NADPH + H(+) [RHEA:13493]
  Cofactors: Mg(2+)
  Function: Involved in the biosynthesis of branched-chain amino acids (BCAA). Catalyzes an alkyl-migration followed by a ketol-acid reduction of (S)-2-acetolactate (S2AL) to yield (R)-2,3-dihydroxy-isovalerate. In the isomerase reaction, S2AL is rearranged via a Mg-dependent methyl migration to produce 3-hydroxy-3-methyl-2-ketobutyrate (HMKB). In the reductase reaction, this 2-ketoacid undergoes a metal-dependent reduction by NADPH to yield (R)-2,3-dihydroxy-isovalerate.
  Evidence for the pathway: by sequence model
Step 3 of 4: Dihydroxy-acid dehydratase, gene ilvD (SeAg_B4129), UniProt B5EZ28, EC 4.2.1.9
  (2R)-2,3-dihydroxy-3-methylbutanoate => 3-methyl-2-oxobutanoate + H2O [RHEA:24809]
  (2R,3R)-2,3-dihydroxy-3-methylpentanoate => (S)-3-methyl-2-oxopentanoate + H2O [RHEA:27694]
  Cofactors: [2Fe-2S] cluster, Mg(2+)
  Function: Functions in the biosynthesis of branched-chain amino acids. Catalyzes the dehydration of (2R,3R)-2,3-dihydroxy-3-methylpentanoate (2,3-dihydroxy-3-methylvalerate) into 2-oxo-3-methylpentanoate (2-oxo-3-methylvalerate) and of (2R)-2,3-dihydroxy-3-methylbutanoate (2,3-dihydroxyisovalerate) into 2-oxo-3-methylbutanoate (2-oxoisovalerate), the penultimate precursor to L-isoleucine and L-valine, respectively.
  Evidence for the pathway: by sequence model
